Intervention target of atherosclerosis: Ferroptosis
Potential intervention target of atherosclerosis: Ferroptosis. Jia Li, et al. Mol Med Rep. 2022 Nov;26(5):343. PMC9551408, F3

Ferroptosis is triggered by excessive lipid peroxidation. ox-LDL induces iron accumulation. Free iron has strong endothelial cytotoxicity and, at the same time, lipid-laden macrophages accumulate in the arterial subendothelial space, which promotes the inflammatory response of the arterial wall. Iron deposition in plaques causes ox-LDL to activate the TLR4/NF-κB signaling pathway and promotes foam cell formation. Ferric iron retention in atherosclerotic plaques promotes oxidative stress, lipid peroxidation and increases the instability of plaque. The occurrence of ferroptosis is involved in numerous processes of atherosclerosis. Lipid peroxidation, plaque hemorrhage and iron deposition are important characteristics of advanced atherosclerotic plaques. LDL, low-density lipoprotein; ox-LDL, oxidized LDL; MMPs, matrix metalloproteases; CRP, C-reactive protein; SMC, smooth muscle cell.

Automatic matches of the figure's words to Homo sapiens gene names (unchecked): TNF, IL18, IL1B, CRP
